Regulated entity: CEP192
Type: protein
Organism: Homo sapiens
Identifier: Q8TEP8
Protein name: Centrosomal protein of 192 kDa

Curated causal relations that act on it:
1. AURKA (Aurora kinase A) up-regulates the activity of CEP192 by phosphorylation.
  Evidence (PMID 25042804; Homo sapiens): Thus, following their sequential activation in Cep192 complexes, both AurA and Plx1 phosphorylate Cep192. We found that Cep192 1–1000 -wt promoted AurA and Plx1 activation and itself underwent phosphorylation irrespective of whether it was bound to the endogenous or recombinant Plx1 (i.e. whether Plx1 was docked onto T46 or not) (lanes 6 and 8).
2. PLK1 (Serine/threonine-protein kinase PLK1) up-regulates the activity of CEP192 by phosphorylation at Thr44 (GLPVAVStLARDRSS).
  Evidence (PMID 26012549; Homo sapiens, HEK-293 cell): In the presence of AurA binding, Plk1 preferentially phosphorylates and interacts with the T44 motif of Cep192 through the "self-priming and binding" mechanism